2-(3-amino-3-carboxypropyl)histidine synthase complex
Organism: Drosophila melanogaster
Complex Portal accession: CPX-7850
Also called: Diphthamide biosynthesis complex

Essential for the first step of biosynthesis of diphthamide, a unique post-translationally modified histidine residue on EEF2 (P13060), a GTPase that is essential in the elongation step of translation. The complex catalyzes the addition of an aminocarboxypropyl (ACP) group to a specific histidine residue in EEF2 using S-adenosylmethionine as a substrate. A small iron-containing protein DPH3 (Q9VGQ9) donates one Fe atom to convert the [3Fe-4S] cluster in DPH1-DPH2 to a functional [4Fe-4S] cluster during the radical-SAM enzyme catalytic cycle. the [4Fe-4S]2+ cluster in DPH1-DPH2 is reduced to [4Fe-4S]+ using dithionite as the reductant. The [4Fe-4S]+ cluster donates two electrons to SAM, cleaving it, forming an organometallic complex and releasing methylthioadenosine.The organometallic intermediate serves as a stabilized ACP radical and reacts with EEF2 to form an intermediate which is converted to the ACP-modified EEF2 product after loss of a hydrogen atom

Gene Ontology: catalytic complex (GO:1902494); peptidyl-diphthamide biosynthetic process from peptidyl-histidine (GO:0017183); 2-(3-amino-3-carboxypropyl)histidine synthase activity (GO:0090560)

Components:
- tetra-mu3-sulfido-tetrairon (CHEBI:49883)
- Dph2 (UniProt Q9VFE9)
- Dph1 (UniProt Q9VTM2)

Evidence: biological system reconstruction evidence based on inference from background scientific knowledge used in manual assertion (ECO:0005547)
References: PMID 30877278